Lmx1a (MGI:MGI:1888519)
Organism: Mus musculus
Type: Gene Ontology causal activity model

Annotated activities:
- Lmx1a acts causally upstream of or within dopaminergic neuron differentiation [mutant phenotype: PMID 21752929]
- Lmx1a acts causally upstream of or within central nervous system neuron differentiation (occurs in midbrain) [mutant phenotype: PMID 17670789]
- Lmx1a acts causally upstream of or within regulation of cell growth [mutant phenotype: PMID 17670789]
- Lmx1a acts causally upstream of or within negative regulation of neuron differentiation (occurs in neural tube lateral wall) [mutant phenotype: PMID 15148302]
- Lmx1a acts causally upstream of or within dopaminergic neuron differentiation (occurs in brain) [mutant phenotype: PMID 24066094]
- Lmx1a acts causally upstream of or within regulation of gene expression (input Ascl1) [mutant phenotype: PMID 17670789]
- Lmx1a acts causally upstream of or within regulation of gene expression (input Neurog2) [mutant phenotype: PMID 17670789]
- Lmx1a acts causally upstream of or within axon guidance (occurs in neural tube roof plate) [mutant phenotype: PMID 15183721]
- Lmx1a acts causally upstream of or within hippocampus development (results in development of hippocampus) [mutant phenotype: PMID 1638738]
- Lmx1a acts causally upstream of or within neuron differentiation (occurs in neural tube roof plate; results in acquisition of features of interneuron) [mutant phenotype: PMID 15183721]
- Lmx1a acts causally upstream of or within central nervous system development (results in development of neural tube roof plate) [mutant phenotype: PMID 15148302]
- Lmx1a acts causally upstream of or within midbrain development [mutant phenotype: PMID 21752929]
- Lmx1a acts causally upstream of or within dentate gyrus development (results in development of dentate gyrus) [mutant phenotype: PMID 1638738]
- Lmx1a acts causally upstream of or within cerebellum development (results in development of cerebellum) [mutant phenotype: PMID 1638738]